Organism: Caenorhabditis elegans

Sub-pathway: (S)-malate from isocitrate
Step 1 of 2: Bifunctional glyoxylate cycle protein, gene icl-1, UniProt Q10663, EC 4.1.3.1, 2.3.3.9
  D-threo-isocitrate = glyoxylate + succinate [RHEA:13245]
  glyoxylate + acetyl-CoA + H2O => (S)-malate + CoA + H(+) [RHEA:18181]
  Cofactors: Mg(2+)
  Function: Involved in the glyoxylate cycle; a pathway that bypasses certain steps of the tricarboxylic acid (TCA) cycle.
Step 2 of 2: Bifunctional glyoxylate cycle protein, gene icl-1, UniProt Q10663, EC 4.1.3.1, 2.3.3.9
  D-threo-isocitrate = glyoxylate + succinate [RHEA:13245]
  glyoxylate + acetyl-CoA + H2O => (S)-malate + CoA + H(+) [RHEA:18181]
  Cofactors: Mg(2+)
  Function: Involved in the glyoxylate cycle; a pathway that bypasses certain steps of the tricarboxylic acid (TCA) cycle.
  Evidence for the pathway: by similarity

Pathway: glyoxylate cycle (carbohydrate metabolism) in Caenorhabditis elegans.
